3 reactions in ModelSEED biochemistry, ordered through shared intermediates.

1. Farnesyldiphosphate => PPi + gamma-Curcumene
  (2E,6E)-farnesyl-diphosphate diphosphate-lyase (cyclizing, gamma-curcumene-forming), rxn16732; EC 4.2.3.94
2. Farnesyldiphosphate => PPi + 2 H+ + CPD-11391
  RXN-10597.c, rxn20953
3. Farnesyldiphosphate => PPi + (-)-beta-curcumene
  (-)-beta-curcumene synthase, rxn20954; EC 4.3.2.-

Name of this MetaCyc pathway: curcumene biosynthesis
Classes: Sesquiterpenoid Biosynthesis; Terpenoid Biosynthesis; Secondary Metabolite Biosynthesis